Pectin degradation in Solanum lycopersicum (Tomato) (Lycopersicon esculentum)

Class: Glycan metabolism

Sub-pathway: 2-dehydro-3-deoxy-D-gluconate from pectin
Step 1 of 5: Pectinesterase 1, gene PME1.9, UniProt P14280, EC 3.1.1.11
  [(1->4)-alpha-D-galacturonosyl methyl ester](n) + n H2O = [(1->4)-alpha-D-galacturonosyl](n) + n methanol + n H(+) [RHEA:22380]
  Location: Secreted, cell wall
Step 1 of 5: Pectinesterase 2.1, gene PME2.1, UniProt P09607, EC 3.1.1.11
  [(1->4)-alpha-D-galacturonosyl methyl ester](n) + n H2O = [(1->4)-alpha-D-galacturonosyl](n) + n methanol + n H(+) [RHEA:22380]
  Location: Secreted, cell wall
Step 1 of 5: Pectinesterase 2.2, gene PME2.2, UniProt Q96575, EC 3.1.1.11
  [(1->4)-alpha-D-galacturonosyl methyl ester](n) + n H2O = [(1->4)-alpha-D-galacturonosyl](n) + n methanol + n H(+) [RHEA:22380]
  Location: Secreted, cell wall
  Function: Pectinesterase may play a role in cell wall metabolism during fruit growth and development prior to ripening and may be required for preparing cell walls for softening by polygalacturonase during fruit ripening.
Step 1 of 5: Pectinesterase 3, gene PME3, UniProt Q96576, EC 3.1.1.11
  [(1->4)-alpha-D-galacturonosyl methyl ester](n) + n H2O = [(1->4)-alpha-D-galacturonosyl](n) + n methanol + n H(+) [RHEA:22380]
  Location: Secreted, cell wall
Step 1 of 5: Pectinesterase/pectinesterase inhibitor U1, gene PMEU1, UniProt Q43143, EC 3.1.1.11
  [(1->4)-alpha-D-galacturonosyl methyl ester](n) + n H2O = [(1->4)-alpha-D-galacturonosyl](n) + n methanol + n H(+) [RHEA:22380]
  Location: Secreted, cell wall
  Function: Acts in the modification of cell walls via demethylesterification of cell wall pectin.
Step 2 of 5: Probable pectate lyase P56, gene LAT56, UniProt P15721, EC 4.2.2.2
  Eliminative cleavage of (1->4)-alpha-D-galacturonan to give oligosaccharides with 4-deoxy-alpha-D-galact-4-enuronosyl groups at their non-reducing ends.
  Cofactors: Ca(2+)
Step 2 of 5: Probable pectate lyase P59, gene LAT59, UniProt P15722, EC 4.2.2.2
  Eliminative cleavage of (1->4)-alpha-D-galacturonan to give oligosaccharides with 4-deoxy-alpha-D-galact-4-enuronosyl groups at their non-reducing ends.
  Cofactors: Ca(2+)
Step 2 of 5: Probable pectate lyase 18, gene P18 (Solyc02g093580), UniProt P24396, EC 4.2.2.2
  Eliminative cleavage of (1->4)-alpha-D-galacturonan to give oligosaccharides with 4-deoxy-alpha-D-galact-4-enuronosyl groups at their non-reducing ends.
  Cofactors: Ca(2+)
  Location: Secreted
